New insights into the molecular mechanisms of axon guidance receptor regulation and signaling
New insights into the molecular mechanisms of axon guidance receptor regulation and signaling. Yixin Zang, et al. Curr Top Dev Biol. ;142:147-196. PMC8456978, F2

Regulation of axon guidance receptors via receptor-coreceptor interactions. (A) Coreceptors can enhance guidance receptor functions. In cortical neurons, in the absence of RGMa, Lrig2 binds to neogenin to block premature ADAM17-mediated proteolytic cleavage of the ECD of neogenin. Binding of RGMa initiates the dissociation of Lrig2 and neogenin, allowing neogenin ECD shedding and RGMa-induced neurite growth inhibition to occur. (B) Coreceptor binding can switch signaling outputs of guidance receptors. (B1) In cortical and striatal neurons, which do not express Nrp1, Sema3E acts as a repellent interacting with plexin D1. In subiculum neurons, Nrp1 recruits VEGFR2 to mediate a growth promoting response to Sema3E via activating the PI3K/Akt pathway. (B2) In spinal cord commissural neurons, APP binds to Dcc to inhibit γ-secretase dependent proteolytic cleavage of the Dcc ICD and its potential transcriptional activity, and to enhance netrin1-induced attraction via increasing the activation of ERK1/2. (C) Receptor-receptor interactions can also function as coincidence detectors to induce synergistic effects from two guidance cues. (C1) A schematic depicting the spinal cord, the lateral motor column spinal motor neurons that target the limb and the developing limb bud divided into ventral and dorsal halves. Expression of some genes either in the motor axons or the dorsal limb are shown. (C2) In medial LMCs that express EphA4, ephrin-A5 acts as a repellent. In lateral LMCs that express ephrinA5, co-detection of GDNF and EphA4 by the GFRα-Ret-ephrin-A5 receptor-coreceptor complex mediates axon growth promotion. (C3) Co-stimulation with netrin1 and ephrin-B2 leads to enhanced phosphorylation of Src kinase, which strengthens repulsion in medial LMCs mediated by the Unc5c-EphB2 complex. (C4) In rostral thalamocortical neurons, Robo1 binding to its coreceptor FLRT3 enables co-detection of slit1 and netrin1, which activates PKA to increase surface Dcc levels via enhanced vesicular transport, to facilitate attraction.

Possible Homo sapiens genes, matched automatically to the figure's text: ADAM17, LRIG2, EPHB2, RGMA, RET, GFRA1, EPHA4, GDNF, C2, ECD, SEMA3E, NRP1, C3, NET1, SRC, DCC, FLRT3, ROBO1, SLIT1, APP
Possible Mus musculus genes, matched automatically to the figure's text: Adam17, Lrig2, Ephb2, Rgma, Ret, Gfra1, Epha4, Gdnf, C2, Ecd, Sema3e, Nrp1, C3, Unc5c, Net1, Src, Dcc, Flrt3, Robo1, Slit1, App
